Regulog: SiaR - Pasteurellales
Species: Pasteurellales
Database: RegPrecise 3
Biological process: Sialic acid utilization
Effector: Glucosamine-6-phosphate
Regulator family: RpiR
Regulator type: Transcription factor
Regulation mode: repressor (activator)
Genomes: Haemophilus influenzae Rd KW20 (9 genes); Haemophilus somnus 2336 (10 genes); Haemophilus ducreyi 35000HP (6 genes); Pasteurella multocida subsp. multocida str. Pm70 (10 genes); Actinobacillus pleuropneumoniae serovar 7 str. AP76 (8 genes); Haemophilus parasuis SH0165 (7 genes); Aggregatibacter aphrophilus NJ8700 (6 genes)
Most common sites: AATGAAGTTTTATTTCAAA, TATGAAAAAACACTTCAAA, TTTGAAGTGTTTTTTCATA, TCTGAAATAAAACTTCATT, TTTGGTGTTTTACTCCAGA, TCTGAAATAAAACTCTATA

Regulated gene orthologs, most conserved first:
- nanE (N-acetylmannosamine-6-phosphate 2-epimerase (EC 5.1.3.9)): 7 of 7 genomes (HI0145, HSM_1110, HD1852, PM1711, APP7_1837, HAPS_1216, NT05HA_0545)
- siaR (Sialic acid utilization regulator, RpiR family): 7 of 7 genomes (HI0143, HSM_1107, HD1380, PM1714, APP7_0748, HAPS_0407, NT05HA_0547)
- nanA (N-acetylneuraminate lyase (EC 4.1.3.3)): 7 of 7 genomes (HI0142, HSM_1106, HD1850, PM1715, APP7_1839, HAPS_0406, NT05HA_0548)
- nanK (N-acetylmannosamine kinase (EC 2.7.1.60)): 6 of 7 genomes (HI0144, HSM_1109, PM1712, APP7_1838, HAPS_1215, NT05HA_0546)
- nagB (Glucosamine-6-phosphate deaminase (EC 3.5.99.6)): 6 of 7 genomes (HI0141, HSM_1505, HD1847, PM0875, APP7_1840, HAPS_2072)
- nagA (N-acetylglucosamine-6-phosphate deacetylase (EC 3.5.1.25)): 6 of 7 genomes (HI0140, HSM_1504, HD1845, PM0874, APP7_1841, HAPS_2071)
- yhcH (Uncharacterized protein yhcH): 5 of 7 genomes (HSM_1108, HD1379, PM1713, APP7_0749, HAPS_0408)
- siaP (Sialic acid-binding periplasmic protein SiaP (N-acetylneuraminic-binding protein) (Neu5Ac-binding protein)(Extracytoplasmic solute receptor protein siaP)): 4 of 7 genomes (HI0146, HSM_1112, PM1709, NT05HA_0544)
- siaT (TRAP-type transport system, large permease component, N-acetylneuraminate transporter / TRAP-type transport system, small permease component, N-acetylneuraminate transporter): 4 of 7 genomes (HI0147, HSM_1113, PM1708, NT05HA_0543)
- nanM (Sialic acid-induced transmembrane protein YjhT(NanM), possible mutarotase): 2 of 7 genomes (HI0148, PM1707)
- neuA (Putative N-acylneuraminate cytidylyltransferase (EC 2.7.7.43)): 2 of 7 genomes (HSM_1111, APP7_1836)
